COVID-19 Immunobiology: Lessons Learned, New Questions Arise
COVID-19 Immunobiology: Lessons Learned, New Questions Arise. Aimilios Kaklamanos, et al. Front Immunol. 2021;12:719023. PMC8427766, F3

Innate immune detection of SARS-CoV-2 results in the production of interferons, cytokines and chemokines (). Innate immune cells detect SARS-CoV-2 via different mechanisms/pathways. (A) Viral RNA activates the MyD88–NF-kB and IRF pathways inducing production of inflammatory cytokines and type I interferons. Additionally, the cGAS–STING and the MDA-5/RIG-I pathways, also sense the cytoplasmic viral RNA or viral replicative intermediates, and lead to the production of type I and III interferons (IFNa/β and IFNλ). In turn, these interferons, acting in an autocrine/paracrine way via the IFNAR1/2 or IFNAR2/IL10R pathways, induce the expression of ISGs. (B) PRRs like TLR4 also recognize PAMPs-DAMPs released by damaged cells and induce the production of inflammatory cytokines through the NF-kB pathway (). ASC, apoptosis-associated speck-like protein containing a CARD; cGAMP, cyclic GMP-AMP; cGAS, cyclic GMP-AMP Synthase; DAMPs, damage-associated molecular patterns; IFN, interferon; IFNAR, interferon receptor; IKK, inhibitor of NFkB; IRAK , IL-1R associated kinase; IL10R,interleukin-10 receptor; IRF, interferon regulatory factor; ISGs, interferon-stimulated genes; Jak, Janus kinase; MAVS, mitochondrial antiviral-signaling protein; MD2, myeloid differentiation factor 2; MDA-5, melanoma differentiation-associated gene 5; MyD88, Myeloid differentiation primary response 88; NEMO, NFkB essential modulator; NF-kB, nuclear factor kappa B; PAMPs, pathogen-associated molecular patterns; PRRs, Pattern Recognition Receptors; RIG-I, retinoid inducible gene I; STAT, Signal transducer and activator of transcription; STING, Stimulator of Interferon Genes; TAB, Mitogen-activated protein kinase kinase binding protein; TAK1, TGFβ-activated kinase 1; TBK-1, TANK-binding kinase 1; TIRAP, Toll-interleukin 1 receptor (TIR) domain containing adaptor protein; TLR4, Toll-like receptor 4; TRAM, Translocating chain-associated membrane protein; TRAF, TNF receptor-associated factor; TRIF, TIR-domain-containing adapter-inducing interferon-β; Tyk, Tyrosine kinase.

Possible Homo sapiens genes, matched automatically to the figure's text: MYD88, CD14, TNF, IL6, CCL2, CD86, CD80, TLR7, TLR8, IRAK4, IRAK1, TAB2, TAB3, TAB1, TRAF6, TIRAP, TLR4, MAVS, IRF3, TRAF3, STAT2, TYK2, JAK1, IRF9, STAT1
Possible Mus musculus genes, matched automatically to the figure's text: Myd88, Cd14, Tnf, Il6, Ccl2, Cd86, Cd80, Tlr7, Tlr8, Irak4, Irak1, Tab2, Tab3, Tab1, Traf6, Tirap, Tlr4, Pv, Mavs, Tbk1, Irf3, Traf3, Ifna, Stat2, Tyk2, Jak1, Irf9, Stat1
